Organism: Arabidopsis thaliana

Ligands in cell-cell communication lists:
1. AT1G16950: listed by PlantPhoneDB; from literature
2. AT1G29290: listed by PlantPhoneDB; from literature
3. AT1G31670: listed by PlantPhoneDB; from literature
4. AT1G36045: listed by PlantPhoneDB; from literature
5. AT1G49800: listed by PlantPhoneDB; from literature
6. AT1G59835: listed by PlantPhoneDB; from literature
7. AT2G23440: listed by PlantPhoneDB; from literature
8. AT2G23445: listed by PlantPhoneDB; from literature
9. AT2G35612: listed by PlantPhoneDB; from literature
10. AT2G40530: listed by PlantPhoneDB; from literature
11. AT3G50610: listed by PlantPhoneDB; from literature
12. AT5G66815: listed by PlantPhoneDB; from STRING; from literature
13. AT5G66816: listed by PlantPhoneDB; from literature
14. AT5G66818: listed by PlantPhoneDB; from literature
15. AT5G66819: listed by PlantPhoneDB; from literature
16. CEP1 (KDEL-tailed cysteine endopeptidase CEP1): listed by PlantPhoneDB; from literature

Receptor: XIP1